Structure and functions of chondroitin sulfate proteoglycan 4 (CSPG4)
The Significance of Chondroitin Sulfate Proteoglycan 4 (CSPG4) in Human Gliomas. Davide Schiffer, et al. Int J Mol Sci. 2018 Sep;19(9):2724. PMC6164575, Figure 2

Structure and functions of chondroitin sulfate proteoglycan 4 (CSPG4). NG2/CSPG4 is a type 1 transmembrane protein composed of (1) an extensive 2225-residue N-terminal ectodomain (amino acids 1–2221), (2) a small 25-residue transmembrane domain (amino acids 2222–2246), and (3) a short 76-residue C-terminal cytoplasmic domain (amino acids 2247–2322). The extracellular ectodomain can be further divided into three subdomains: domain 1 (D1), domain 2 (D2), and domain 3 (D3). D1 is a N-terminal globular domain (amino acids 1–640) stabilized by intramolecular disulfide bonds and containing two laminin G-type motifs (L1 and L2) involved in the ligand binding at the extracellular matrix (ECM). D2 is a central large domain (amino acids 641–1590), containing 15 CSPG repeats that are the attachment sites for the chondroitin sulfate chains, collagens II, V and VI. D2 interacts with integrins and ECM proteins, and binds and presents growth factors to receptor tyrosine kinases. D3 is a globular juxtamembrane domain (D3, amino acids 1591–2221) containing N-linked oligosaccharides that bind galectin-3 and α3β1 integrin, and putative protease cleavage sites of NG2/CSPG4, leading to its shedding from the cell surface. The cytoplasmic tail, rich in proline and threonine residues, interacts with different proteins and functions as a phosphoacceptor site for the extracellular signal-regulated kinase 1/2 (ERK1/2), respectively. The PDZ domain is implicated in protein scaffolding functions. NG2/CSPG4 is, thus, implicated in cellular signaling pathways, including the mitogen-activated protein kinase pathway, through the receptor tyrosine kinase-ERK1/2 axis and the focal adhesion kinase (FAK) pathway, through the ECM–fibronectin–integrin axis. All may promote migration, proliferation, survival, and cytoskeletal reorganization, resulting in enhanced motility, invasiveness, and angiogenesis.
